MNXR108822: thiomorpholine-3-carboxylate:NAD+ 5,6-oxidoreductase

Reaction: NADH + 2 H(+) + 3,4-dehydrothiomorpholine-3-carboxylate = (3R)-1,4-thiomorpholine-3-carboxylate + NAD(+)
Mass and charge balanced.
Compounds:
- NADH (MNXM10; chebi:57945), C21H27N7O14P2, charge -2, SMILES NC(=O)C1=CN([C@@H]2O[C@H](COP(=O)([O-])OP(=O)([O-])OC[C@H]3O[C@@H](N4C=NC5=C4N=CN=C5N)[C@H](O)[C@@H]3O)[C@@H](O)[C@H]2O)C=CC1
- H(+) (MNXM1; mnx:PROTON), H, charge 1, SMILES [H+]
- 3,4-dehydrothiomorpholine-3-carboxylate (MNXM2480; chebi:58517), C5H6NO2S, charge -1, SMILES O=C([O-])C1=NCCSC1
- (3R)-1,4-thiomorpholine-3-carboxylate (MNXM2566; chebi:176873), C5H9NO2S, charge 0, SMILES O=C([O-])[C@@H]1CSCC[NH2+]1
- NAD(+) (MNXM8; chebi:57540), C21H26N7O14P2, charge -1, SMILES NC(=O)C1=CC=C[N+]([C@@H]2O[C@H](COP(=O)([O-])OP(=O)([O-])OC[C@H]3O[C@@H](N4C=NC5=C4N=CN=C5N)[C@H](O)[C@@H]3O)[C@@H](O)[C@H]2O)=C1
EC numbers: 1.5.1.25 (thiomorpholine-carboxylate dehydrogenase)

The same reaction in each source database:
- KEGG R04339 (thiomorpholine-3-carboxylate:NAD+ 5,6-oxidoreductase): Thiomorpholine 3-carboxylate + NAD+ <=> 3,4-Dehydrothiomorpholine-3-carboxylate + NADH + H+
- Rhea 12504: (3R)-1,4-thiomorpholine-3-carboxylate + NAD(+) = 3,4-dehydrothiomorpholine-3-carboxylate + NADH + 2 H(+)
- ModelSEED rxn03014 (thiomorpholine-3-carboxylate:NAD+ 5,6-oxidoreductase; R04339; ketimine reductase; ketimine-reducing enzyme; thiomorpholine-3-carboxylate:NAD(P)+ 5,6-oxidoreductase; thiomorpholine-carboxylate dehydrogenase): NAD + Thiomorpholine 3-carboxylate = NADH + 2 H+ + 3,4-Dehydrothiomorpholine-3-carboxylate
